MNXR181444: alcohol dehydrogenase [NAD(P)+]

Reaction: eicosan-1-ol (MNXM32770) + NADP(+) (MNXM5) = isopimara-7,15-dienal (MNXM734844) + NADPH (MNXM738702)
Not balanced or not checked.
Compounds:
- eicosan-1-ol (MNXM32770; chebi:75627), C20H42O, charge 0, SMILES CCCCCCCCCCCCCCCCCCCCO
- NADP(+) (MNXM5; chebi:58349), C21H25N7O17P3, charge -3, SMILES NC(=O)C1=CC=C[N+]([C@@H]2O[C@H](COP(=O)([O-])OP(=O)([O-])OC[C@H]3O[C@@H](N4C=NC5=C4N=CN=C5N)[C@H](OP(=O)([O-])[O-])[C@@H]3O)[C@@H](O)[C@H]2O)=C1
- isopimara-7,15-dienal (MNXM734844; chebi:52485), C20H30O, charge 0, SMILES C=C[C@@]1(C)CC[C@H]2C(=CC[C@@H]3[C@]2(C)CCC[C@@]3(C)C=O)C1
- NADPH (MNXM738702; chebi:57783), C21H26N7O17P3, charge -4, SMILES NC(=O)C1=CN([C@@H]2O[C@H](COP(=O)([O-])OP(=O)([O-])OC[C@H]3O[C@@H](N4C=NC5=C4N=CN=C5N)[C@H](OP(=O)([O-])[O-])[C@@H]3O)[C@@H](O)[C@H]2O)C=CC1
EC numbers: 1.1.1.71 (alcohol dehydrogenase [NAD(P)(+)])

The same reaction in each source database:
- ModelSEED rxn36115 (alcohol dehydrogenase [NAD(P)+]; ALCOHOL-DEHYDROGENASE-NADP+-RXN.c.metaexp.CPD-7869_CPD-8728_NADP_NADPH; alcohol dehydrogenase [NAD(P)]; alcohol:NAD(P)+ oxidoreductase; aldehyde reductase (NADPH/NADH); retinal reductase): NADP + 1-eicosanol = NADPH + 11 H+ + Isopimaradienal
